Aminosugars metabolism in an organism that the file does not name
Subsystem of OptFlux repository model iVW583, a genome-scale metabolic model of an organism that the file does not name. It holds 9 reactions and 9 genes.

- F6P + GLN -> GA6P + GLU in the cytoplasm. glutamine-fructose-6-phosphate transaminase (EC 2.6.1.16), encoded by Contig1830.orf7.
- NAGA6P <-> AC + GA6P in the cytoplasm. N-acetylglucosamine-6-phosphate deacetylase (EC 3.5.1.25), encoded by Contig2070.orf8.
- F6P + GLN -> GA6P + GLU in the cytoplasm. glutamine-fructose-6-phosphate transaminase (EC 2.6.1.16), encoded by Contig2126.orf23.
- NAGA6P <-> NAGA1P in the cytoplasm. phosphoacetylglucosamine mutase (EC 5.4.2.3), encoded by G_0001.
- NAGA1P + UTP <-> PPI + UDPNAGLU in the cytoplasm. UDP-N-acetylglucosamine diphosphorylase (EC 2.7.7.23), encoded by Contig2043.orf13.
- PEP + UDPNAGLU -> PI + UDPNACVG in the cytoplasm. UDP-N-acetylglucosamine 1-carboxyvinyltransferase (EC 2.5.1.7), encoded by Contig2122.orf25.
- NADP + UDPNACVG -> NADPH + UDPNAM in the cytoplasm. UDP-N-acetylmuramate dehydrogenase (EC 1.1.1.158), encoded by Contig1893.orf1.
- UDPNAGLU <-> UDPNAMAN in the cytoplasm. UDP-N-acetylglucosamine 2-epimerase (EC 5.1.3.14), encoded by Contig1661.orf2.
- UDPNAGLU <-> UDPNAMAN in the cytoplasm. UDP-N-acetylglucosamine 2-epimerase (EC 5.1.3.14), encoded by Contig2091.orf18.

Genes: Contig1893.orf1, Contig2122.orf25, Contig1830.orf7, Contig2126.orf23, Contig2043.orf13, Contig2070.orf8, Contig1661.orf2, Contig2091.orf18, G_0001